MNXR171236: reaction in the MetaNetX namespace

Reaction: 4alpha-hydroxymethyl-stigmasta-7,24(24(1))-dien-3beta-ol + 2 Fe(III)-[cytochrome b5] + H2O = 2 Fe(II)-[cytochrome b5] + (Z)-24-ethylidenelophenol + O2
Not balanced or not checked.
Compounds:
- 4alpha-hydroxymethyl-stigmasta-7,24(24(1))-dien-3beta-ol (MNXM10264; chebi:142928), C30H50O2, charge 0, SMILES C/C=C(/CC[C@@H](C)[C@H]1CC[C@H]2C3=CC[C@H]4[C@H](CO)[C@@H](O)CC[C@]4(C)[C@H]3CC[C@]12C)C(C)C
- Fe(III)-[cytochrome b5] (MNXM1090126; rheaG:10439)
- H2O (WATER; mnx:WATER), H2O, charge 0, SMILES [H]O[H]
- Fe(II)-[cytochrome b5] (MNXM1090125; rheaG:10438)
- (Z)-24-ethylidenelophenol (MNXM1371337; chebi:33203), C30H50O, charge 0, SMILES C/C=C(/CC[C@@H](C)[C@H]1CC[C@H]2C3=CC[C@H]4[C@H](C)[C@@H](O)CC[C@]4(C)[C@H]3CC[C@]12C)C(C)C
- O2 (MNXM735438; chebi:15379), O2, charge 0, SMILES O=O

The same reaction in each source database:
- Rhea 59032: (Z)-24-ethylidenelophenol + 2 Fe(II)-[cytochrome b5] + O2 + 2 H(+) = 4alpha-hydroxymethyl-stigmasta-7,24(24(1))-dien-3beta-ol + 2 Fe(III)-[cytochrome b5] + H2O
